Published model iMP429_fixed: Amino Acid Metabolism
Organism: an organism that the file does not name
5 reactions and 3 genes.
The model file names no subsystems; reactions are grouped by the subsystem or pathway that their identifiers have in BiGG, VMH, KEGG or MetaCyc, so a group may be only a fragment of its pathway.

1. L 2 hydroxyisocaproate dehydrogenase
   4-Methyl-2-oxopentanoate + H+ + NADH <=> L 2 hydroxyisocaproate + NAD+  (cytosol)
   Genes: stu0644

2. acetyldiaminopimelate transaminase
   2-Oxoglutarate + N6 Acetyl LL 2 6 diaminoheptanedioate + H+ <=> N Acetyl L 2 amino 6 oxopimelate + L-Glutamate  (cytosol)

3. aspartate transaminase
   4 Hydroxy L glutamate + 2-Oxoglutarate <=> D 4 Hydroxy 2 oxoglutarate + L-Glutamate  (cytosol)
   Genes: stu0817

4. aspartate transaminase
   2-Oxoglutarate + L-Cysteine + H+ <=> L-Glutamate + Mercaptopyruvate  (cytosol)
   Genes: stu0817

5. ornithine transacetylase, EC 2.3.1.35
   N2-Acetyl-L-ornithine + L-Glutamate <=> N-Acetyl-L-glutamate + Ornithine  (cytosol)
   Genes: stu0465